MIBiG BGC0001902: bengamide

Organism: Myxococcus virescens (NCBI taxon 83456)
Biosynthetic class: NRPS, Type I; PKS
Locus: KP143770.1
Annotation: completeness unknown, quality questionable.

Compounds
- bengamide: C17H30N2O6, 358.2104 Da; SMILES CC(C)/C=C/[C@H]([C@@H]([C@H]([C@H](C(=O)N[C@H]1CCCCNC1=O)OC)O)O)O; database ids pubchem:6444155

Genes, in cluster order
- AJY78080.1 (335 aa, - strand): putative regulator. predicted role: regulatory
- AJY78081.1 (226 aa, + strand): putative regulator. predicted role: regulatory
- AJY78082.1 (372 aa, - strand): lipoprotein
- AJY78083.1 (389 aa, - strand): lipoprotein
- AJY78084.1 (265 aa, + strand): protease b
- AJY78085.1 (257 aa, + strand): protease a
- AJY78086.1 (469 aa, + strand): efflux protein. predicted role: transport
- benE (AJY78087.1; 356 aa, - strand): fkbH-like protein. predicted role: biosynthetic, additional; domain order FkbH
- benF (AJY78088.1; 380 aa, - strand): acyl-CoA dehydrogenase. predicted role: biosynthetic, additional; domains Acyl-CoA_dh_N, Acyl-CoA_dh_M, Acyl-CoA_dh_1
- benG (AJY78089.1; 78 aa, - strand): acyl carrier protein. predicted role: biosynthetic, additional; domain order PP-binding
- benH (AJY78090.1; 305 aa, - strand): acyl-CoA dehydrogenase. predicted role: biosynthetic, additional
- benA (AJY78091.1; 2074 aa, + strand): polyketide synthase. predicted role: biosynthetic; domain order ACP - PKS_KS(Hybrid-KS) - PKS_AT - PKS_DH2 - PKS_KR - PKS_PP
- benB (AJY78092.1; 1589 aa, + strand): polyketide synthase. predicted role: biosynthetic; domain order PKS_KS(Hybrid-KS) - PKS_AT - PKS_KR - PCP
- benC (AJY78093.1; 1726 aa, + strand): polyketide synthase. predicted role: biosynthetic; domain order PKS_KS(Hybrid-KS) - PKS_AT - PKS_KR - PCP
- benD (AJY78094.1; 1351 aa, + strand): nonribosomal peptide synthetase. predicted role: biosynthetic; domain order Condensation_LCL - AMP-binding - PCP - Thioesterase
- benI (AJY78095.1; 333 aa, - strand): methionine aminopeptidase. predicted role: biosynthetic, additional
- AJY78096.1 (127 aa, - strand): Rieske (2Fe-2S) domain-containing protein
- AJY78097.1 (445 aa, - strand): homogentisate 12-dioxygenase

Assembly line
Module Unk01 on benD (NRPS type1): adenylation selecting lysine [Structure-based inference; Sequence-based prediction]

References: PMID 26514647